Pathway figure: Proposed indole degradation pathway encoded by the WHOP region of P
Paper: AraC‐Family Transcriptional Regulator WhpR Controls Virulence in Pseudomonas savastanoi pv. savastanoi Through Regulation of Indole Metabolism. Antonio Arroyo‐Mateo, et al. Microb Biotechnol. 2025 Oct;18(10). PMC12538310, F2
Candidate Homo sapiens genes, from OCR of the figure and alias matching: SOD1, KPNB1, SOD2, TYRP1, CISH

Caption: Proposed indole degradation pathway encoded by the WHOP region of P. syringae complex strains from woody hosts. (a) Organisation and distribution of WHOP genes in P. savastanoi pv. savastanoi NCPPB 3335. (b) Indole degradation pathway. The roles of the dhoAB and ipoABC operons, together with the spontaneous conversion of indole‐2,3‐dihydrodiol to indoxyl and indigo (dotted arrows), are based on pathways previously described (Sadauskas et al. 2017; Ma et al. 2018, 2019). The ipoA and ipoB genes encode a flavin‐dependent oxygenase system; ipoC an outer membrane channel of the MetA pathway, dhoB a short‐chain dehydrogenase, dhoA a cofactor‐independent oxygenase, and whpR an AraC/XylS‐type regulator. The downstream steps mediated by antABC and catBCA feed into the tricarboxylic acid (TCA) cycle and have been previously characterised (Caballo‐Ponce, Van Dillewijn, et al. 2017)
